Possible Homo sapiens genes, matched automatically to the figure's text: RAC1, CDC42, PAK1, FLNA

Caption: Model for the role of PN/α5β1 integrin-mediated Fak-Rac1-Cdc42-Pak1-FLNA signaling in VIC survival and remodeling functions. The figure summarizes our findings in a model that proposes how periostin and FLNA function as a central regulatory axis for valve morphogenesis. Overall, we conclude that a PN/α5β1 integrin interaction with FLNA engenders a unique signaling pathway that is transduced through the activation of Fak1/S6K signaling to Cdc42-Pak1-dependent activation of FLNA (–). This results in changes in adhesion and cytoskeletal organization that are linked to morphogenetic remodeling and maturation of valve primordia.
Paper: Periostin/Filamin-A: A Candidate Central Regulatory Axis for Valve Fibrogenesis and Matrix Compaction. Suniti Misra, et al. Front Cell Dev Biol. 2021;9:649862. PMC8209548, F8
Pathway figure: Periostin/Filamin-A: A Candidate Central Regulatory Axis for Valve Fibrogenesis and Matrix Compaction
